MNXR164116: calcium-regulated photoprotein

Reaction: an apoaequorin + 3 Ca(2+) + O2 + a coelenterazine = an excited state blue fluorescent protein + CO2
Not balanced or not checked.
Compounds:
- an apoaequorin (MNXM1096755; metacycM:Apoaequorins)
- Ca(2+) (MNXM128; chebi:29108), Ca, charge 2, SMILES [Ca+2]
- O2 (MNXM735438; chebi:15379), O2, charge 0, SMILES O=O
- a coelenterazine (MNXM743853; metacycM:Coelenterazines), C20H14N3O*3, charge 0, SMILES [*]CC1=C2N=C(CC3=CC=C([*])C=C3)C(=O)N2C=C(C2=CC=C([*])C=C2)N1
- an excited state blue fluorescent protein (MNXM1096802; metacycM:Excited-blue-fluorescent-proteins), C19H14Ca3N3O*4, charge 6, SMILES [*]CC1=N(~[*](~[Ca+2])(~[Ca+2])~[Ca+2])C(C2=CC=C([*])C=C2)=CN=C1NC(=O)CC1=CC=C([*])C=C1
- CO2 (MNXM13; chebi:16526), CO2, charge 0, SMILES O=C=O
EC numbers: 1.13.12.24 (calcium-regulated photoprotein)

The same reaction in each source database:
- MetaCyc RXN-18879: an apoaequorin + a coelenterazine + dioxygen + 3 Ca2+ => an excited state blue fluorescent protein + CO2
